Study on Transorgan Regulation of Intervertebral Disc and Extra-Skeletal Organs Through Exosomes Derived From Bone Marrow Mesenchymal Stem Cells
Study on Transorgan Regulation of Intervertebral Disc and Extra-Skeletal Organs Through Exosomes Derived From Bone Marrow Mesenchymal Stem Cells. Zhikun Wang, et al. Front Cell Dev Biol. 2021;9:741183. PMC8495158, F2

BMSC-Exos transorgan regulation. (A) Effects of BMSC-Exos on intervertebral disc. MiR-21 in BMC-Exos inhibits NPC apoptosis by targeting PTEN through PI3K/AKT signaling pathway. BMC-Exos can provide NPC with mitochondrial proteins, and repair damaged mitochondria by supplementing exosomes. BMC-Exos can increase the expression level of TIMP-1 and inhibit the aging of nucleus pulposus cells. BMSC-Exos can reduce the expression levels of MMP-1 and MMP-3 in nucleus pulposus cells and alleviate the aging of nucleus pulposus cells, play an anti-inflammatory role in NP cells by inhibiting the activation of NLRP3 inflammatory bodies and in AFC by inhibiting autophagy mediated by PI3K/AKT signaling pathway. BMSC-Exos inhibited IL-1β induced inflammation and apoptosis, and promoted AFC proliferation. (B) Effects of BMSC-Exos on heart and blood vessel. BMSC-Exos miR-126 up-regulated the expression of VEGF and Ang-1 and promoted angiogenesis; activated the PI3K/Akt signaling pathway by targeting PIK3R2, and significantly increased the number of new capillaries on the wound. BMSC-Exos can promote angiogenesis by activating HMGB1/AKT signal pathway. High expression of MIF-BMSC-Exos can better enhance cardiac function; miR-125b carried by BMSC-Exos has a therapeutic effect on myocardial ischemia reperfusion injury. Under hypoxia/reoxygenation conditions, cells can inhibit excessive autophagy through the PTEN/AKT/mTOR signal pathway, and change the expression level ofmiR-29c, so as to reduce myocardial ischemia reperfusion injury. (C) Effects of BMSC-Exos on brain and nerve. BMSCs can reduce the apoptosis of OGD neurons and cells by regulating the expression of PTEN and activating the AKT signaling pathway. The combined treatment of BMSC-Exos and Rosuvastatin was more effective in inhibiting arterial occlusion. BMSC-Exos enhanced the expression of NeuN, increased the level of microRNA-146a and decreased the level of NF-κB in astrocytes, thereby increasing the expression of microRNa-146aAD in hippocampus and improving cognitive dysfunction. BMSC-Exos can increase the level of microRNA-146a and decrease the level of NF-κB in astrocytes, thereby increasing the expression of microRNa-146aAD in hippocampus and improving cognitive dysfunction. By activating the SphK/S1P signal pathway, BMSC-Exos enhance the expression of SphK1 and S1P1, and reduce the deposition of Aβ. BMSC-Exos rich in miR-146a-5p can directly down-regulate the expression of IRAK1 and NFAT5, inhibit the polarization of microglia M1, and improve neurological function. BMSC-Exos can exert the anti-inflammatory and anti-apoptotic effects of miR129-5p by inhibiting the activity of HMGB1-TLR4 pathway. (D) Effects of BMSC-Exos on lung, liver and kidney. BMSC-Exos can down-regulate the expression of Sema 3A through the delivery of miR-199a-3p to renal cells, thus activating the AKT and ERK signal pathways, protecting the kidney and alleviating kidney damage. BMSC-Exos can reduce the TLR4 and NF- κB by reducing apoptosis and inflammation, inhibit the TLR4/NF-κB, and alleviate acute lung injury caused by ischemia-reperfusion; up-regulate the expression of LC3 and Beclin-1, reduce the apoptosis of hepatocytes after acute liver failure. (E) Effects of BMSC-Exos on tendon. BMSC-Exos can enhance the expression of Mohawk, Tenomodulin and type I collagen, as well as the mechanical properties of the new tendon, and promote the proliferation of local TSPC in vivo. (F) Effects of BMSC-Exos on skin. BMSC-Exos can effectively promote the proliferation of human keratinocytes and dermal fibroblasts and accelerate the healing of skin wounds. BMSC-Exos can also up-regulate the expression of TGF-β3 and Smad7 in the TGF-β/Smad signal pathway, down-regulate the expression of TGF-β1, Smad2, Smad3, and Smad4, and promote skin wound healing.

Text mining of the figure suggests these Homo sapiens genes: POR, COMP, SEA, APP, PTEN, PC, LEP
Text mining of the figure suggests these Mus musculus genes: Por, Comp, Mmp3, sea, App, Pten, pc, mc, Lep
